A biochemical reaction

## Equation
Arachidonate + Reduced acceptor + 2 Oxygen <=> Prostaglandin H2 + Acceptor + H2O

## Compounds
- H2O (C00001, H2O)
- Oxygen (C00007, O2)
- Acceptor (C00028)
- Reduced acceptor (C00030)
- Arachidonate (C00219, C20H32O2)
- Prostaglandin H2 (C00427, C20H32O5)

## Substrate-product pairs
- Arachidonate / Prostaglandin H2 (RC00562)

Name of this reaction: arachidonate,reduced acceptor:oxygen oxidoreductase
KEGG reaction R01599

## Enzymes
- prostaglandin-endoperoxide synthase (EC 1.14.99.1)

## Comment
- multi-step reaction (dioxygenase x2 and peroxidase, see R01590+R00073)

## Cross-references
- RHEA: 23731
